USP3: innate immunity interactions
Curated in InnateDB. Organism: Homo sapiens.

- USP3 interacts with ELAVL1 (physical association; USP3 rna). anti bait coimmunoprecipitation, epithelial cell, cervical cancer cell line, PMID 19322201